Phenylalanine Metabolism in Escherichia coli O111:H- str. 11128
Subsystem of iECO111_1330, a genome-scale metabolic model of Escherichia coli O111:H- str. 11128. It holds 1 reaction and 5 genes.

reaction | equation | compartment | EC | gene rule | PMID
PHACOAOR: Phenylacetyl-CoA oxygenase/reductase | Hydrogen + O2 + Phenylacetyl-CoA -> 1,2-Dihydroxy-1,2-dihydrophenylacetyl-CoA | cytosol | - | paaC [ECO111_1784] and paaE [ECO111_1786] and paaB [ECO111_1783] and paaD [ECO111_1785] and paaA [ECO111_1782] | -